MNXR131349: acetyl-CoA C-acyltransferase

Reaction: butanoyl-CoA + Acetyldithio-CoA = 3-Oxohexanoyldithio-CoA + CoA
Not balanced or not checked.
Compounds:
- butanoyl-CoA (MNXM1104300; chebi:57371), C25H38N7O17P3S, charge -4, SMILES CCCC(=O)SCCNC(=O)CCNC(=O)[C@H](O)C(C)(C)COP(=O)([O-])OP(=O)([O-])OC[C@H]1O[C@@H](N2C=NC3=C2N=CN=C3N)[C@H](O)[C@@H]1OP(=O)([O-])[O-]
- Acetyldithio-CoA (MNXM162744; sabiorkM:20954), C23H38N7O16P3S2, charge 0, SMILES CC(=S)SCCN=C(O)CCN=C(O)[C@H](O)C(C)(C)COP(=O)(O)OP(=O)(O)OC[C@H]1O[C@@H](N2C=NC3=C(N)N=CN=C32)[C@H](O)[C@@H]1OP(=O)(O)O
- 3-Oxohexanoyldithio-CoA (MNXM166244; sabiorkM:27759)
- CoA (MNXM727276; chebi:57287), C21H32N7O16P3S, charge -4, SMILES CC(C)(COP(=O)([O-])OP(=O)([O-])OC[C@H]1O[C@@H](N2C=NC3=C2N=CN=C3N)[C@H](O)[C@@H]1OP(=O)([O-])[O-])[C@@H](O)C(=O)NCCC(=O)NCCS
EC numbers: 2.3.1.16 (acetyl-CoA C-acyltransferase)

The same reaction in each source database:
- SABIO-RK 12460: Butanoyl-CoA + Acetyldithio-CoA = Coenzyme A + 3-Oxohexanoyldithio-CoA
